Transport systems of one family in the Transporter Classification Database (Holins).

Hypothetical protein of 101 aas and 4 TMSs.
  Example: HP of Treponema denticola [Spirochaetes]
  Protein: TDE_RS05425 (Q73NL9) - Membrane protein, putative - Treponema denticola (strain ATCC 35405 / CIP 103919 / DSM 14222) - 4 TMS

Hypothetical protein of 108 aas and 4 TMSs.
  Example: HP of Treponema phagedenis [Spirochaetes]
  Protein: E7NTU0 - Putative uncharacterized protein - Treponema phagedenis F0421 - 4 TMS

Putative holin of 105 aas and 4 TMSs
  Example: Putative holin of Treponema denticola [Spirochaetes]
  Protein: WP_002674771 - WP_002674771.1 hypothetical protein - Treponema denticola - 4 TMS

Putative phage holin of 41 aas and 1 TMS
  Example: Putative holin of phage phi td1 [Spirochaete phage]
  Protein: D2ECI8 - Putative holin - Treponema phage phi td1 - 1 TMS

Putative holin of 105 aas and 4 TMSs
  Example: Holiin of Treponema socranskii
  Protein: U1FPN5 - Uncharacterized protein - Treponema socranskii subsp. socranskii VPI DR56BR1116 = ATCC 35536 - 4 TMS

The entry described above is The Putative Treponema 4 TMS Holin (Tre4Hol) Family (TC 1.E.49).